9 reactions in ModelSEED biochemistry, ordered through shared intermediates.

1. NADPH + O2 + H+ + PNP => H2O + NADP + Nitrite + Chinone
  R05258, rxn03571; EC 1.14.13.-, 1.14.13.167
2. NADPH + H+ + Chinone => NADP + Quinol
  NADPH:p-benzoquinone oxidoreductase, rxn03558; EC 1.6.5.6
3. O2 + Quinol => H+ + 4-Hydroxymuconic semialdehyde
  R05246, rxn03560; EC 1.13.11.-, 1.13.11.66
4. H2O + NAD + 4-Hydroxymuconic semialdehyde => NADH + 2 H+ + Maleylacetate
  4-Hydroxymuconic-semialdehyde:NAD+ oxidoreductase, rxn03551; EC 1.2.1.61; dG'0 -12.8 +/- 0.5 kcal/mol (eQuilibrator)
5. NADH + H+ + Maleylacetate => NAD + 3-Oxoadipate
  3-oxoadipate:NAD+ oxidoreductase, rxn02141; EC 1.3.1.32; dG'0 -15.5 +/- 0.4 kcal/mol (eQuilibrator)
6. 3-Oxoadipate + NAD-P-OR-NOP <=> H+ + Maleylacetate + NADH-P-OR-NOP
  maleylacetate reductase, rxn20159; EC 1.3.1.32
7. NADPH + H+ + Maleylacetate => NADP + 3-Oxoadipate
  3-oxoadipate:NADP+ oxidoreductase, rxn02142; EC 1.3.1.32; dG'0 -15.5 +/- 0.4 kcal/mol (eQuilibrator)
8. O2 + H+ + PNP + NADH-P-OR-NOP <=> H2O + Nitrite + Chinone + NAD-P-OR-NOP
  4-nitrophenol 4-monooxygenase, rxn25117; EC 1.14.13.167
9. NADH + O2 + H+ + PNP => H2O + NAD + Nitrite + Chinone
  4-nitrophenol 4-monooxygenase, rxn37365

These steps belong to the MetaCyc pathway 4-nitrophenol degradation I.
Classes: 4-Nitrophenol Degradation; Nitrophenol Degradation; Phenolic Compound Degradation; Nitroaromatic Compound Degradation; Aromatic Compound Degradation; Degradation/Utilization/Assimilation